Organism: Moorella thermoacetica (strain ATCC 39073 / JCM 9320)

Sub-pathway: L-threonine from L-aspartate
Step 4 of 5: Homoserine kinase, gene thrB (Moth_1305), UniProt Q2RIX1, EC 2.7.1.39
  L-homoserine + ATP = O-phospho-L-homoserine + ADP + H(+) [RHEA:13985]
  Location: Cytoplasm
  Evidence for the pathway: by sequence model

Pathway: L-threonine biosynthesis (amino-acid biosynthesis) in Moorella thermoacetica (strain ATCC 39073 / JCM 9320).
